A lipid-related gene of Arabidopsis thaliana (LIPID MAPS Proteome Database).

Summary: Encodes a member of the mitochondrial acyl carrier protein (ACP) family. As part of the mitochondrial matrix, it is likely to be involved in fatty acid or lipoic acid biogenesis. Its acylated form is predominantly present in the mitochondrial membrane while the non-acylated form is soluble.
Function: Carrier of the growing fatty acid chain in fatty acid biosynthesis (By similarity). May be involved in the synthesis of short and medium chain fatty acids. Accessory and non-catalytic subunit of the mitochondrial membrane respiratory chain NADH dehydrogenase (Complex I), which functions in the transfer of electrons from NADH to the respiratory chain (By similarity). {ECO:0000250}.
Pathway: Lipid metabolism; fatty acid biosynthesis.
Ptm: 4'-phosphopantetheine is transferred from CoA to a specific serine of the apo-ACP-like protein. {ECO:0000305}.
Similarity: Contains 1 acyl carrier domain. {ECO:0000305}.
Subcellular Location: Mitochondrion.
Subunit: Complex I is composed of at least 49 different subunits.
KEGG pathways: Metabolic pathways; Oxidative phosphorylation
GO process: fatty acid biosynthetic process (IDA); oxidation-reduction process (IEA)
GO component: mitochondrial matrix (IDA); mitochondrion (IDA); respiratory chain (IEA)
Domains: Acyl carrier protein (ACP); Acyl carrier protein-like; Phosphopantetheine attachment site

Together, these records describe MTACP-1, acyl carrier protein 1 (Arabidopsis thaliana).